Relations of Homo sapiens DYNC2LI1 in Comparative Toxicogenomics Database, through Pathway Commons
Pathway Commons computed the links between genes from records about chemicals. Many just mean that two genes share a chemical or a treatment in the cited papers.

DYNC2LI1 is affected by 17beta-estradiol [PMID 22574217]; 5-aza-2'-deoxycytidine [PMID 23300844]; Arsenic [PMID 25304211]; CGP 52608 [PMID 28238834]; N(alpha)-methyl-L-tryptophan [PMID 31054353]; acrylamide [PMID 32763439]; all-trans-retinoic acid [PMID 33167477]; benzo[a]pyrene [PMID 27901495]; cisplatin [PMID 23300844]; clorgyline [PMID 19691856]; copper(II) sulfate [PMID 19549813]; cyclosporin A [PMID 20106945, 27989131]; dicrotophos [PMID 28302478]; disodium selenite [PMID 18175754]; methyl methanesulfonate [PMID 23649840]; paracetamol [PMID 29067470]; perfluorooctane-1-sulfonic acid [PMID 27153767]; urethane [PMID 28818685]; valproic acid [PMID 23179753, 29154799]; zoledronic acid [PMID 24714768].
DYNC2LI1 is in a complex with RORA.